EC 5.2.1.8: peptidylprolyl isomerase (BRENDA) (part 8 of 14)

Function (continued):
- malfunction (knockdown of FKBP1B induces eye formation malfunction); Xenopus laevis [Terukina 2011]
- malfunction (knockdown of Pin1 does not prevent CK2alpha phosphorylation); Homo sapiens [St-Denis 2011]
- malfunction (loss of function of ROF2, and especially double mutation of ROF2 and the closely related gene ROF1, results in acid sensitivity, stress and development phenotypes of ROF mutants, overview); Arabidopsis thaliana [Bissoli 2012]
- malfunction (silencing of Pin1 expression results in decrease of hepatitis C virus replication in both hepatitis C virus replicon cells and cell culture grown hepatitis C virus-infected cells); Homo sapiens [Lim 2011]
- physiological function (Arabidopsis thaliana PIN1-type parvulin 1, Pin1At, controls floral transition by accelerating cis/trans isomerization of the phosphorylated Ser/Thr-Pro motifs in two MADS-domain transcription factors, SOC1 and AGL24. The Ser/Thr-Pro motifs are important for Pin1At function in promoting flowering through AGL24 and SOC1. Phosphorylation-dependent prolyl cis/trans isomerization of key transcription factors is an important flowering regulatory mechanism, overview); Arabidopsis thaliana [Wang 2010]
- physiological function (CYPJ promotes the transition of cells from G1 phase to S phase by activating cyclin D1 promoter. CYPJ overexpression accelerates liver cell growth in vitro and in vivo. Inhibition of CYPJ by cyclosporin A or CYPJ-specific RNAi diminishes the growth of liver cancer cells in vitro and in vivo); Homo sapiens [Chen 2015]
- physiological function (Cj0596 plays a role in interaction with host cells. Cj0596 is a periplasmic peptidyl prolyl cis-trans isomerase involved in Campylobacter jejuni motility, invasion, and colonization); Campylobacter jejuni [Rathbun 2009]
- physiological function (FKBP52 mediates stimulus-dependent TRPC1 gating through isomerization, which is required for chemotropic turning of neuronal growth cones to netrin-1 and myelin-associated glycoprotein and for netrin-1/DCC-dependent midline axon guidance of commissural interneurons in the developing spinal cord. By contrast, FKBP12 mediates spontaneous opening of TRPC1 through isomerization and is not required for growth cone responses to netrin-1, PPIase-dependent molecular mechanism, overview. PPIase-dependent regulation of netrin-1-induced Ca2+ influx by FKBP52. FKBP52 and its regulation of TRPC1 are essential for commissural axon guidance in vivo. The PPIase activity of FKBP52 is required for MAG-induced, but not for Sema3-induced, growth cone repulsion); Xenopus laevis, Rattus norvegicus [Shim 2009]
- physiological function (FkpA delays the aggregation of citrate synthase in vitro and has a positive effect on the activity and temperature range of citrate synthase in vitro. Deletion of FkpA causes a 50% reduced biomass yield compared to that of the wild type when grown at 37°C, whereas there is only a 10% reduced biomass yield at the optimal growth temperature of 30°C accompanied by accumulation of 7 mM L-glutamate and 22 mM 2-oxoglutarate); Corynebacterium glutamicum [Kallscheuer 2015]
- physiological function (Fpr4 has been described as a histone chaperone, and is implicated in epigenetic function in part due to its mediation of cis-trans conversion of proline residues within histone tails); Saccharomyces cerevisiae [Monneau 2013]
- physiological function (In response to genotoxic drug doxorubicin, Pin1 binds and decreases levels of the phosphorylated Foxo3, the positive transcription factor of P-glycoprotein (P-gp) gene. Thereby, Pin1 decreases the level of P-gp and signals the cell to pump the genotoxic drugs out); Mus musculus [Shimizu 2016]
- physiological function (PIN1 directly interacts with hypoxia-inducible factor HIF-1alpha in human colon cancer cells. PIN1 binding occurs in a phosphorylation-dependent manner, and at both exogenous and endogenous levels. Binding stabilizes the HIF-1alpha protein, resulting in increased transcriptional activity, and upregulating expression of vascular endothelial growth factor. Silencing of PIN1 or pharmacologic inhibition of its activity abrogates the angiogenesis); Homo sapiens [Han 2016]
- physiological function (PIN1 inhibition dramatically reduces the tumor volume in a subcutaneous mouse xenograft model and angiogenesis as well as hypoxia-induced transcriptional activity of hypoxia-inducible factor HIF-1alpha); Mus musculus [Han 2016]
- physiological function (Par45 is a phosphorylation-independent parvulin required for normal cell proliferation in a unicellular eukaryotic cell); Trypanosoma cruzi [Erben 2010]
- physiological function (Pin1 interacts with hypoxia-inducible transcription factor HIF-1alpha. The interaction is regulated through p42/p44 MAPK pathway activation, and Pin1 catalytic activity generates a conformational change in HIF-1alpha. Pin1 is required for gene-specific HIF-1 transcriptional activity); Homo sapiens [Jalouli 2014]
- physiological function (Pin1 interacts with the cytoplasmic domain of tissue factor. Pin1 is able to bind wild-type and mutant forms of overexpressed tissue factor-tGFP fusion proteins. Pin1 coimmunoprecipitates with overexpressed wild-type tissue factor-tGFP but not Ser258Ala or Pro259Ala substituted mutants. Pin1 is capable of interfering with the ubiquitination and dephosphorylation of tissue factor-derived peptides); Homo sapiens [Ettelaie 2018]
- physiological function (Pin1 is a host factor for hepatitis C virus propagation and may contribute to hepatitis C virus-induced liver pathogenesis. Both binding and isomerase activities of Pin1 are essential for hepatitis C virus replication); Homo sapiens [Lim 2011]
- physiological function (Pin1 is a key mediator of pro-survival signaling and a regulator of the pro-apoptotic Bcl-2-associated X protein, Bax, function. Pin1 likely functions as a downstream effector of GM-CSF and IL-5 signaling, and regulates cell death through the intrinsic, mitochondria- and caspase 9-dependent, apoptotic pathway, overview); Homo sapiens [Shen 2009]
- physiological function (Pin1 is a peptidyl prolyl cis-trans isomerase that isomerizes phospho-serine/threonine-proline motifs of its target proteins, it functions in concert with proline directed kinases, such as cyclin-dependent protein kinases, extracellular signal-regulated kinases, and c-Jun N-terminal kinase, and with protein phosphatases, such as protein phosphatase 1A and 2B, in a wide range of cellular processes including cell division, DNA damage response, and gene transcription, and in susceptibility to cancer and neurogenerative diseases, detailed overview. Pin1 modulates excitotoxic and oxidative stress induced by perkaryal phosphorylation of NF-H. Pin1 mediates the neural-specific apoptosis machinery. Pin1 is involved in regulation of SMRT levels. Pin1 plays a post-phosphorylation role in regulating protein function, mechanisms, overview); Rattus norvegicus [Rudrabhatla 2010]
- physiological function (Pin1 is a peptidyl prolyl cis-trans isomerase that isomerizes phospho-serine/threonine-proline motifs of its target proteins, it functions in concert with proline directed kinases, such as cyclin-dependent protein kinases, extracellular signal-regulated kinases, and c-Jun N-terminal kinase, and with protein phosphatases, such as protein phosphatase 1A and 2B, in a wide range of cellular processes including cell division, DNA damage response, and gene transcription, and in susceptibilty to cancer and neurogenerative diseases, detailed overview. Pin1 modulates excitotoxic and oxidative stress induced by perkaryal phosphorylation of NF-H. Pin1 is involved in regulation of SMRT levels. Pin1 mediates the neural-specific apoptosis machinery. Pin1 plays a post-phosphorylation role in regulating protein function, mechanisms, overview); Homo sapiens [Rudrabhatla 2010]
- physiological function (Pin1 is critical for the regulation of serine/threonine protein kinase B, PKB/Akt, stability and activation phosphorylation at S473 through the phosphorylated Thr-Pro motifs of Akt. Roles of Akt and Pin1 in oncogenesis, overview); Homo sapiens [Liao 2009]
- physiological function (Pin1 markedly enhances transformation in primary lymphocytes by the c-Rel protein and by viral Rel/NF-kappaB oncoprotein v-Rel, it enhances the nuclear translocation of the Rel proteins, overview); Homo sapiens [Fan 2009]
- physiological function (Pin1 plays a critical role in adipose differentiation. Pin1 binds to IRS-1 and thereby markedly enhances insulin action, essential for adipogenesis); Mus musculus, Homo sapiens [Nakatsu 2011]
- physiological function (Pin1 prolyl isomerase activity is required for the disassembly of the human immunodeficiency virus type 1 core); Homo sapiens [Misumi 2010]
- physiological function (Pin1 recognizes and induces cis-trans isomerization of pSer/Thr-Pro bonds, conferring phosphorylation-dependent conformational changes relevant for protein function. In cortical neurons, Pin1 modulates the topographic phosphorylation of the proline-directed Ser/Thr residues within the tail domain of NF proteins by inhibiting the dephosphorylation by PP2A. Inhibition of Pin1 inhibits okadaic acid-induced aberrant perikaryal phosphorylation of NF, and inhibition of Pin1 inhibits the okadaic acid- or Fos-induced neuronal apoptosis, signaling role of PP2A by Pin1, overview); Rattus norvegicus [Rudrabhatla 2009]
- physiological function (Pin1 recognizes and induces cis-trans isomerization of pSer/Thr-Pro bonds, conferring phosphorylationdependent conformational changes relevant for protein function. In cortical neurons, Pin1 modulates the topographic phosphorylation of the proline-directed Ser/Thr residues within the tail domain of NF proteins by inhibiting the dephosphorylation by PP2A. Inhibition of Pin1 inhibits okadaic acid-induced aberrant perikaryal phosphorylation of NF, and inhibition of Pin1 inhibits the okadaic acid- or Fos-induced neuronal apoptosis, signaling role of PP2A by Pin1, overview); Homo sapiens [Rudrabhatla 2009]
- physiological function (Pin1 regulates the function and/or stability of phosphoproteins by altering the conformation of specific pSer/pThr-Pro peptide bonds); Homo sapiens [Liu 2010]
- physiological function (PrsA catalyses the post-translocational folding of exported proteins and is essential for normal growth of Bacillus subtilis. PrsA is involved in the biosynthesis of the cylindrical lateral wall. PrsA is required for the folding of penicillin-binding protein 2a); Bacillus subtilis [Hyyrylaeinen 2010]
- physiological function (SurA may function to repair, or prevent damage to, the outer membrane upon exposure to PmB and may consequently limit damage to the inner-membrane); Salmonella enterica subsp. enterica serovar Typhimurium [Kenyon 2010]
- physiological function (Xenopus peptidyl-prolyl cis-trans isomerase FKBP1B induces ectopic secondary axis and is involved in eye formation during Xenopus embryogenesis); Xenopus laevis [Terukina 2011]
- physiological function (colicin M unfolds during transfer across the outer or cytoplasmic membrane and refolds to the active form in the periplasm assisted by prolyl cis-trans isomerase/chaperone FkpA); Escherichia coli [Helbig 2011]
- physiological function (cyclophilin A is an essential cofactor for hepatitis C virus infection and the intracellular target of cyclosporines anti-HCV effect, mechanism by which CyPA facilitates HCV replication, overview); Homo sapiens [Liu 2009]
- physiological function (deletion of PrsA leads to a decrease in secreted protease and phospholipase activity. Deletion does not alter the growth characteristics of Staphylococcus aureus); Staphylococcus aureus [Wiemels 2017]
- physiological function (disruption of ppiB does not alter the growth characteristics of the strains but results in decreased activity of secreted virulence factor nuclease Nuc in culture supernatants, probably resulting from misfolding of Nuc in the absence of PpiB. Ppib directly interacts with Nuc in vitro); Staphylococcus aureus [Wiemels 2017]
- physiological function (enzyme displays chaperone activity in a citrate synthase thermal aggregation activity assay); Vibrio anguillarum [Kim 2014, Jo 2015]
- physiological function (enzyme interacts with calmodulin in vivo and in vitro. In vitro interaction is Ca2+-dependent, and the calmodulin-binding domain is localized to 35-70 amino acid residues in the N-terminus); Arabidopsis thaliana [Kaur 2015]
- physiological function (enzyme regulates lysyl hydroxylase LH2-mediated collagen cross-linking. FKBP65 deficiency diminishes hydroxylysine-aldehyde derived intermolecular collagen cross-links and increases the non-hydroxylated lysine-aldehyde-derived collagen cross-links); Mus musculus [Chen 2017]
- physiological function (expression of a wheat cyclophilin CypA-1 confers thermotolerance to Escherichia coli. Expression of deletion mutants that lack peptidyl-prolyl cis-trans isomerase activity, results in abrogation of thermotolerance. CypA-1 interacts with calmodulin, and the Calmodulin-binding domain is localized to amino acid residues 51-71 in the N-terminal region); Triticum aestivum [Kaur 2016]
- physiological function (loss of PinA leads to decreased growth rate, reduced spore formation and abnormal prespore-prestalk patterning. Expression of PinA complements the temperature sensitivity phenotype associated with a mutation in ESS1 in Saccharomyces cerevisiae); Dictyostelium discoideum [Haokip 2017]
- physiological function (mice lacking the Pin1 gene form more megakaryocytes than wild type mice, and the proplatelet formation of megakaryocytes is poorer in Pin1-/- mice than in wild-type mice. Treatment of megakaryoblastic floating cell line Meg-01 with shRNA against Pin1 suppresses the proplatelet formation. Expression of tau, a microtubule associated protein is induced in megakaryocytes during proplatelet formation. Pin1 binds tau and promotes microtubule polymerization); Mus musculus [Shimizu 2017]
- physiological function (overexpression lengthens the locomotor behavioral period. Dod associates preferentially with phosphorylated species of PERIOD, associated with the circadian clock machinery, which delays the phosphorylation-dependent degradation of PERIOD. PERIOD protein levels are higher in flies overexpressing Dod); Drosophila melanogaster [Kang 2015]
- physiological function (peptidyl-prolyl cis-trans isomerase ROF2 modulates intracellular pH homeostasis. As ROF2 induction and intracellular acidification are common consequences of many stresses, this mechanism of pH homeostasis may be of general importance for stress tolerance. Chaperone ROF2 not only helps to refold proteins but also activates H+ extrusion to restore intracellular pH); Arabidopsis thaliana [Bissoli 2012]
- physiological function (peptidyl-prolyl isomerase Pin1 is required for CK2alpha mitotic spindle localization. Pin1 protects CK2alpha from dephosphorylation in vivo); Homo sapiens [St-Denis 2011]
- physiological function (peptidyl-prolyl isomerase SLyD controls the recombinant folding of bacteriophage T4 long tail fiber fragments); Escherichia coli [Chuprov-Netochin 2011]
- physiological function (peptidyl-prolyl isomerase activity of FKBP12 is essential for prevention of aggregation of tau, an Alzheimer's disease-related protein. Tau aggregates into neurofibrillary tangles when it is hyperphosphorylated, only the cis-isomer can aggregate. FKBP12 catalyzes isomerization of the tau R3 peptide peptide in both the monomeric and aggregative states, once the cis-isomer is converted into the trans-isomer in the aggregative state, the trans-isomer is quickly released from the aggregation because the trans-isomer cannot aggregate, inhibitory mechanism of R3 peptide aggregation by simple binding of FKBP12, overview. IC50 of FKBP12 is 0.003 mM. The aggregation inhibitory activity of FKBP12 is independent of the affinity between FKBP12 and the R3 peptide. Therefore, the aggregation inhibitory activity of FKBP12 depends only on the PPIase activity of FKBP12); Homo sapiens [Ikura 2013]
- physiological function (peptidyl-prolyl isomerase, Pin1, is a critical regulator of NF-kappaB activation facilitating NF-kappaB binding in hepatocytes and protects against hepatic ischemia/reperfusion injury. Pin1 is required for full production of MIP-2, but not for production of TNFalpha); Mus musculus [Kuboki 2009]
- physiological function (peptidylprolyl cis/trans isomerases are enzymes involved in protein folding. The parvulin family rotamase EF0685 and the cyclophilin family member EF1534 are important for virulence and resistance to NaCl, while EF2898 is not important for the Enterococcus faecalis stress response or virulence); Enterococcus faecalis [Reffuveille 2012]
- physiological function (peptidylprolyl isomerases play essential roles in protein folding and are implicated in immune response and cell cycle control. Bombyx mori PPIases may be involved in anti-Bombyx mori nucleopolyhedrovirus response, mechanism, overview); Bombyx mori [Xia 2009]
- physiological function (the Pin1 is located in the midbody ring in HeLa cells and regulates cell cycle progression and cytokinesis through centrosome protein Cep55, which is an essential component of the midbody ring); Homo sapiens [van der Horst 2009]
- physiological function recombinant expression in Escherichia coli increases its temperature and salinity tolerance´ FKBP; Scenedesmus sp. [Subin 2016]

Expression:
- genes surA and fkpA are not carbon energy source-starvation inducible, and their expression during C-starvation does not appear to be sigmaE-dependent, overview; Salmonella enterica subsp. enterica serovar Typhimurium [Kenyon 2010]
- FKBP expression is significantly upregulated under temperature and salinity stress (up-regulated); Scenedesmus sp. [Subin 2016]
- up-regulated (CYPJ expression is upregulated in over 60% hepatocellular carcinoma tissues); Homo sapiens [Chen 2015]
- up-regulated (Pin1 expression is enhanced in transformed T-cell lines C8166-45, MT4, and JPX9 expressing oncoprotein Tax from human T-cell leukemia virus type 1); Homo sapiens [Peloponese 2009]
- up-regulated (Pin1 expression is increased by NS5B protein); Homo sapiens [Lim 2011]
- up-regulated (expression is induced by low temperature (15°C) and alkaline conditions (pH 10)); Vibrio anguillarum [Kim 2014]
- up-regulated (intracellular acid stress generated by weak organic acids at normal external pH induces expression of several chaperone genes, including ROF2); Arabidopsis thaliana [Bissoli 2012]
- up-regulated (mRNA accumulation of GhPPI is induced by salt stress); Gossypium hirsutum [Wang 2014]
- up-regulated (the enzyme is upregulated in cancer cells); Homo sapiens [Fan 2009]
- up-regulated (the overexpression of Pin1 in Hep-G2 cells markedly enhances insulin-induced IRS-1 phosphorylation and its downstream events: phosphatidylinositol 3-kinase binding with IRS-1andAkt phosphorylation); Homo sapiens [Nakatsu 2011]
- up-regulated (the overexpression of Pin1 in Hep-G2 cells markedly enhances insulin-induced IRS-1 phosphorylation and its downstream events: phosphatidylinositol 3-kinase binding with IRS-1andAkt phosphorylation. Pin1 expression is up-regulated in accordance with nutrient conditions such as food intake or a high-fat diet); Mus musculus [Nakatsu 2011]

Localisation:
- CYPJ is found in the whole cell of hepatocellular carcinoma tissues with preferential location at the cell nucleus; Homo sapiens [Chen 2015]
- Pin1 associates with neurofilaments; Homo sapiens, Rattus norvegicus [Rudrabhatla 2010]
- co-localizing with the nucleolar-specific protein B23 in quiescent cells, Par14 localizes to the nucleolus of those cells during interphase, and Par14 co-localized almost completely with B23 in the spindle apparatus during mitosis; Mus musculus, Homo sapiens [Fujiyama-Nakamura 2009]
- in mitotic cells, Pin1 is located in the midbody ring; Homo sapiens [van der Horst 2009]
- presence of distinct classes of peptidyl cis,trans-isomerases in the mitochondria and the chloroplast of plants; Pisum sativum [Breiman 1992]
- cell surface; Legionella pneumophila [Debroy 2006]
- cell surface (enzymes EF0685 and EF1534); Enterococcus faecalis [Reffuveille 2012]
- chloroplast; Arabidopsis thaliana, Vicia faba [Lippuner 1994, Luan 1994]
- chloroplast (cyclosporin A-sensitive activity in the chloroplast is mostly localized to the thylakoids, activity associated with the chloroplast stroma and the thylakoids is not inhibited by rapamycin); Pisum sativum [Breiman 1992]
- chloroplast (in stroma of chloroplasts, not in thylakoid membrane and thylakoid lumen the ROC4 protein is imported into chloroplasts where it is processed to the predicted mature size); Arabidopsis thaliana [Lippuner 1994]
- chloroplast (lumen of thylakoid, enzyme isoforms AtCYP20-2 and AtFKBP13. In thiol-reducing conditions, enzyme activity of AtFKBP13 is suppressed severalfold); Arabidopsis thaliana [Shapiguzov 2006]
- chloroplast (stroma and lumen); Arabidopsis thaliana [Ingelsson 2009]
- chloroplast stroma (CYP20-3); Arabidopsis thaliana [Ingelsson 2009]
- cytoplasm; Escherichia coli, Caenorhabditis elegans, Bombyx mori, Mus musculus, Homo sapiens, Vibrio anguillarum [Hayano 1991, Picken 2002, Xia 2009, Fujiyama-Nakamura 2009, Kim 2014]
- cytoplasm (Pin1 and the inhibitor of apoptosis protein, Survivin partially co-localize in interphase and mitotic cells); Homo sapiens [Dourlen 2007]
- cytoplasm (anionic enzyme form. Antibodies against the periplasmic enzyme form do not recognize the cytoplasmic enzyme, indicating significant differences in epitopes between the two forms); Escherichia coli [Compton 1992]
- cytoplasm (of growing cells); Dictyostelium discoideum [Haokip 2017]
- cytosol; Neurospora crassa, Homo sapiens, Bos taurus, Saccharomyces cerevisiae, Zea mays, Pisum sativum, Staphylococcus aureus [Tropschug 1988, Harding 1986, Schutkowski 1995, Haendler 1989, Sheldon 1996, Heald 1990, Breiman 1992, Hueros 1998, Golbik 1999, Wiemels 2017]

References:
[Tropschug 1988] Tropschug, M.; Nicholson, D.W.; Hartl, F.U.; Köhler, H.; Pfanner, N.; Wachter, E.; Neupert, W. Cyclosporin A-binding protein (cyclophilin) of Neurospora crassa. One gene codes for both the cytosolic and mitochondrial forms (1988), J. Biol. Chem., 263, 14433-14440.
[Harding 1986] Harding, M.W.; Handschumacher, R.E.; Speicher, D.W. Isolation and amino acid sequence of cyclophilin (1986), J. Biol. Chem., 261, 8547-8555.
[Schutkowski 1995] Schutkowski, M.; W๖llner, S.; Fischer, G. Inhibition of peptidyl-prolyl cis/trans isomerase activity by substrate analog structures: thioxo tetrapeptide-4-nitroanilides (1995), Biochemistry, 34, 13016-13026.
[Haendler 1989] Haendler, B.; Keller, R.; Hiestand, P.C.; Kocher, H.P.; Wegmann, G.; Rao Movva, N. Yeast cyclophilin: isolation and characterization of the protein cDNA and gene (1989), Gene, 83, 39-46.
[Compton 1992] Compton, L.A.; Davis, J.M.; MacDonald, J.R.; Bächinger, H.P. Structural and functional characterization of Escherichia coli peptidyl-prolyl cis-trans isomerases (1992), Eur. J. Biochem., 206, 927-934.
[Sheldon 1996] Sheldon, P.S.; Venis, M.A. Purification and characterization of cytosolic and microsomal cyclophilins from maize (Zea mays) (1996), Biochem. J., 315, 965-969.
[Heald 1990] Heald, S.L.; Harding, M.W.; Handschumacher, R.E.; Armitage, I.M. 1H NMR studies on bovine cyclophilin: preliminary structural characterization of its complex with cyclosporin A (1990), Biochemistry, 29, 4466-4478.
[Hayano 1991] Hayano, T.; Takahashi, N.; Kato, S.; Maki, N.; Suzuki, M. Two distinct forms of peptidylprolyl-cis-trans-isomerase are expressed separately in periplasmic and cytoplasmic compartments of Escherichia coli cells (1991), Biochemistry, 30, 3041-3048.
[Breiman 1992] Breiman, A.; Fawcett, T.W.; Ghirardi, M.L.; Mattoo, A.K. Plant organelles contain distinct peptidylprolyl cis,trans-isomerases (1992), J. Biol. Chem., 267, 21293-21296.
[Lippuner 1994] Lippuner, V.; Chou, I.T.; Scott, S.V.; Ettinger, W.F.; Theg, S.M.; Gasser, C.S. Cloning and characterization of chloroplast and cytosolic forms of cyclophilin from Arabidopsis thaliana (1994), J. Biol. Chem., 269, 7863-7868.
[Picken 2002] Picken, N.C.; Eschenlauer, S.; Taylor, P.; Page, A.P.; Walkinshaw, M.D. Structural and biological characterisation of the gut-associated cyclophilin B isoforms from Caenorhabditis elegans (2002), J. Mol. Biol., 322, 15-25.
[Luan 1994] Luan, S.; lane, W.S.; Schreiber, S.L. pCyP B: A chloroplast-localized, heat shock-responsive cyclophilin from fava bean (1994), Plant Cell, 6, 885-892.
[Hueros 1998] Hueros, G.; Rahfeld, J.; Salamini, F.; Thompson, R. A maize FK506-sensitive immunophilin, mzFKBP-66, is a peptidylproline cis-trans-isomerase that interacts with calmodulin and a 36-kDa cytoplasmic protein (1998), Planta, 205, 121-131.
[Golbik 1999] Golbik, R.; Fischer, G.; Fersht, A.R. Folding of barstar C40A/C82A/P27A and catalysis of the peptidyl-prolyl cis/trans isomerization by human cytosolic cyclophilin (Cyp18) (1999), Protein Sci., 8, 1505-1514.
[Dourlen 2007] Dourlen, P.; Ando, K.; Hamdane, M.; Begard, S.; Buee, L.; Galas, M.C. The peptidyl prolyl cis/trans isomerase Pin1 downregulates the inhibitor of apoptosis protein Survivin (2007), Biochim. Biophys. Acta, 1773, 1428-1437.
[Shapiguzov 2006] Shapiguzov, A.; Edvardsson, A.; Vener, A.V. Profound redox sensitivity of peptidyl-prolyl isomerase activity in Arabidopsis thylakoid lumen (2006), FEBS Lett., 580, 3671-3676.
[Debroy 2006] Debroy, S.; Aragon, V.; Kurtz, S.; Cianciotto, N.P. Legionella pneumophila Mip, a surface-exposed peptidylproline cis-trans-isomerase, promotes the presence of phospholipase C-like activity in culture supernatants (2006), Infect. Immun., 74, 5152-5160.
[Xia 2009] Xia, H.; Lv, H.; Chen, K.; Yao, Q.; Lv, P.; Li, J.; Chen, H.; Wang, L. Cloning and characterization of peptidylprolyl isomerase B in the silkworm, Bombyx mori (2009), Afr. J. Biotechnol., 8, 7116-7124.
[Kenyon 2010] Kenyon, W.J.; Humphreys, S.; Roberts, M.; Spector, M.P. Periplasmic peptidyl-prolyl isomerases SurA and FkpA play an important role in the starvation-stress response (SSR) of Salmonella enterica serovar Typhimurium (2010), Antonie van Leeuwenhoek, 98, 51-63.
[Rathbun 2009] Rathbun, K.; Hall, J.; Thompson, S. Cj0596 is a periplasmic peptidyl prolyl cis-trans isomerase involved in Campylobacter jejuni motility, invasion, and colonization (2009), BMC Microbiol., 9, 160.
[Fan 2009] Fan, G.; Fan, Y.; Gupta, N.; Matsuura, I.; Liu, F.; Zhou, X.Z.; Lu, K.P.; Gelinas, C. Peptidyl-prolyl isomerase Pin1 markedly enhances the oncogenic activity of the rel proteins in the nuclear factor-kappaB family (2009), Cancer Res., 69, 4589-4597.
[van der Horst 2009] van der Horst, A.; Khanna, K.K. The peptidyl-prolyl isomerase Pin1 regulates cytokinesis through Cep55 (2009), Cancer Res., 69, 6651-6659.
[Rudrabhatla 2010] Rudrabhatla, P.; Pant, H.C. Phosphorylation-specific peptidyl-prolyl isomerization of neuronal cytoskeletal proteins by Pin1: implications for therapeutics in neurodegeneration (2010), J. Alzheimers Dis., 19, 389-403.
[Kuboki 2009] Kuboki, S.; Sakai, N.; Clarke, C.; Schuster, R.; Blanchard, J.; Edwards, M.J.; Lentsch, A.B. The peptidyl-prolyl isomerase, Pin1, facilitates NF-kappaB binding in hepatocytes and protects against hepatic ischemia/reperfusion injury (2009), J. Hepatol., 51, 296-306.
[Liu 2010] Liu, T.; Liu, Y.; Kao, H.Y.; Pei, D. Membrane permeable cyclic peptidyl inhibitors against human peptidylprolyl isomerase Pin1 (2010), J. Med. Chem., 53, 2494-2501.
[Rudrabhatla 2009] Rudrabhatla, P.; Albers, W.; Pant, H.C. Peptidyl-prolyl isomerase 1 regulates protein phosphatase 2A-mediated topographic phosphorylation of neurofilament proteins (2009), J. Neurosci., 29, 14869-14880.
[Peloponese 2009] Peloponese, J.M.; Yasunaga, J.; Kinjo, T.; Watashi, K.; Jeang, K.T. Peptidylproline cis-trans-isomerase Pin1 interacts with human T-cell leukemia virus type 1 tax and modulates its activation of NF-kappaB (2009), J. Virol., 83, 3238-3248.
[Liu 2009] Liu, Z.; Yang, F.; Robotham, J.M.; Tang, H. Critical role of cyclophilin A and its prolyl-peptidyl isomerase activity in the structure and function of the hepatitis C virus replication complex (2009), J. Virol., 83, 6554-6565.
[Fujiyama-Nakamura 2009] Fujiyama-Nakamura, S.; Yoshikawa, H.; Homma, K.; Hayano, T.; Tsujimura-Takahashi, T.; Izumikawa, K.; Ishikawa, H.; Miyazawa, N.; Yanagida, M.; Miura, Y.; Shinkawa, T.; Yamauchi, Y.; Isobe, T.; Takahashi, N. Parvulin (Par14), a peptidyl-prolyl cis-trans isomerase, is a novel rRNA processing factor that evolved in the metazoan lineage (2009), Mol. Cell. Proteomics, 8, 1552-1565.
[Wang 2010] Wang, Y.; Liu, C.; Yang, D.; Yu, H.; Liou, Y.C. Pin1At encoding a peptidyl-prolyl cis/trans isomerase regulates flowering time in Arabidopsis (2010), Mol. Cell, 37, 112-122.
[Shen 2009] Shen, Z.J.; Esnault, S.; Schinzel, A.; Borner, C.; Malter, J.S. The peptidyl-prolyl isomerase Pin1 facilitates cytokine-induced survival of eosinophils by suppressing Bax activation (2009), Nat. Immunol., 10, 257-265.
[Shim 2009] Shim, S.; Yuan, J.P.; Kim, J.Y.; Zeng, W.; Huang, G.; Milshteyn, A.; Kern, D.; Muallem, S.; Ming, G.L.; Worley, P.F. Peptidyl-prolyl isomerase FKBP52 controls chemotropic guidance of neuronal growth cones via regulation of TRPC1 channel opening (2009), Neuron, 64, 471-483.
[Liao 2009] Liao, Y.; Wei, Y.; Zhou, X.; Yang, J.Y.; Dai, C.; Chen, Y.J.; Agarwal, N.K.; Sarbassov, D.; Shi, D.; Yu, D.; Hung, M.C. Peptidyl-prolyl cis/trans isomerase Pin1 is critical for the regulation of PKB/Akt stability and activation phosphorylation (2009), Oncogene, 28, 2436-2445.
[Ingelsson 2009] Ingelsson, B.; Shapiguzov, A.; Kieselbach, T.; Vener, A.V. Peptidyl-prolyl isomerase activity in chloroplast thylakoid lumen is a dispensable function of immunophilins in Arabidopsis thaliana (2009), Plant Cell Physiol., 50, 1801-1814.
[Erben 2010] Erben, E.D.; Valguarnera, E.; Nardelli, S.; Chung, J.; Daum, S.; Potenza, M.; Schenkman, S.; Tellez-Inon, M.T. Identification of an atypical peptidyl-prolyl cis/trans isomerase from trypanosomatids (2010), Biochim. Biophys. Acta, 1803, 1028-1037.
[Terukina 2011] Terukina, G.; Yoshida, Y.; Takahashi, N. Peptidyl-prolyl cis-trans isomerase xFKBP1B induces ectopic secondary axis and is involved in eye formation during Xenopus embryogenesis (2011), Dev. Growth Differ., 53, 55-68.
[Misumi 2010] Misumi, S.; Inoue, M.; Dochi, T.; Kishimoto, N.; Hasegawa, N.; Takamune, N.; Shoji, S. Uncoating of human immunodeficiency virus type 1 requires prolyl isomerase Pin1 (2010), J. Biol. Chem., 285, 25185-25195.
[Nakatsu 2011] Nakatsu, Y.; Sakoda, H.; Kushiyama, A.; Zhang, J.; Ono, H.; Fujishiro, M.; Kikuchi, T.; Fukushima, T.; Yoneda, M.; Ohno, H.; Horike, N.; Kanna, M.; Tsuchiya, Y.; Kamata, H.; Nishimura, F.; Isobe, T.; Ogihara, T.; Katagiri, H.; Oka, Y.; Takahashi, S.; Kurihara, H.; Uchida, T.; Asano, T. Peptidyl-prolyl cis/trans isomerase NIMA-interacting 1 associates with insulin receptor substrate-1 and enhances insulin actions and adipogenesis (2011), J. Biol. Chem., 286, 20812-20822.
[Helbig 2011] Helbig, S.; Patzer, S.I.; Schiene-Fischer, C.; Zeth, K.; Braun, V. Activation of colicin M by the FkpA prolyl cis-trans isomerase/chaperone (2011), J. Biol. Chem., 286, 6280-6290.
[St-Denis 2011] St-Denis, N.A.; Bailey, M.L.; Parker, E.L.; Vilk, G.; Litchfield, D.W. Localization of phosphorylated CK2alpha to the mitotic spindle requires the peptidyl-prolyl isomerase Pin1 (2011), J. Cell Sci., 124, 2341-2348.
[Lim 2011] Lim, Y.S.; Tran, H.T.; Park, S.J.; Yim, S.A.; Hwang, S.B. Peptidyl-prolyl isomerase Pin1 is a cellular factor required for hepatitis C virus propagation (2011), J. Virol., 85, 8777-8888.
[Hyyrylaeinen 2010] Hyyrylaeinen, H.L.; Marciniak, B.C.; Dahncke, K.; Pietiaeinen, M.; Courtin, P.; Vitikainen, M.; Seppala, R.; Otto, A.; Becher, D.; Chapot-Chartier, M.P.; Kuipers, O.P.; Kontinen, V.P. Penicillin-binding protein folding is dependent on the PrsA peptidyl-prolyl cis-trans isomerase in Bacillus subtilis (2010), Mol. Microbiol., 77, 108-127.
[Chuprov-Netochin 2011] Chuprov-Netochin, R.; Amarantov, S.; Shneider, M.; Sykilinda, N.; Filchikov, M.; Ivanova, M.; Mesyanzhinov, V.; Miroshnikov, K. Peptidyl-prolyl isomerase SLyD controls the recombinant folding of bacteriophage T4 long tail fiber fragments (2011), Russ. J. Biopharm., 3, 30-36.
[Reffuveille 2012] Reffuveille, F.; Connil, N.; Sanguinetti, M.; Posteraro, B.; Chevalier, S.; Auffray, Y.; Rince, A. Involvement of peptidylprolyl cis/trans isomerases in Enterococcus faecalis virulence (2012), Infect. Immun., 80, 1728-1735.
[Monneau 2013] Monneau, Y.R.; Soufari, H.; Nelson, C.J.; Mackereth, C.D. Structure and activity of the peptidyl-prolyl isomerase domain from the histone chaperone Fpr4 toward histone H3 proline isomerization (2013), J. Biol. Chem., 288, 25826-25837.
[Bissoli 2012] Bissoli, G.; Ninoles, R.; Fresquet, S.; Palombieri, S.; Bueso, E.; Rubio, L.; Garcia-Sanchez, M.J.; Fernandez, J.A.; Mulet, J.M.; Serrano, R. Peptidyl-prolyl cis-trans isomerase ROF2 modulates intracellular pH homeostasis in Arabidopsis (2012), Plant J., 70, 704-716.
[Wang 2014] Wang, P.; Li, X.Z.; Cui, H.R.; Feng, Y.G.; Wang, X.Y. Identification and functional analysis of a novel parvulin-type peptidyl-prolyl isomerase from Gossypium hirsutum (2014), Plant Physiol. Biochem., 76, 58-66.
[Ikura 2013] Ikura, T.; Ito, N. Peptidyl-prolyl isomerase activity of FK506 binding protein 12 prevents tau peptide from aggregating (2013), Protein Eng. Des. Sel., 26, 539-546.
[Chen 2017] Chen, Y.; Terajima, M.; Banerjee, P.; Guo, H.; Liu, X.; Yu, J.; Yamauchi, M.; Kurie, J.M. FKBP65-dependent peptidyl-prolyl isomerase activity potentiates the lysyl hydroxylase 2-driven collagen cross-link switch (2017), Sci. Rep., 7, 46021 .
[Kallscheuer 2015] Kallscheuer, N.; Bott, M.; van Ooyen, J.; Polen, T. Single-domain peptidyl-prolyl cis/trans psomerase FkpA from Corynebacterium glutamicum improves the biomass yield at increased growth temperatures (2015), Appl. Environ. Microbiol., 81, 7839-7850 .
[Kang 2015] Kang, S.W.; Lee, E.; Cho, E.; Seo, J.H.; Ko, H.W.; Kim, E.Y. Drosophila peptidyl-prolyl isomerase Pin1 modulates circadian rhythms via regulating levels of PERIOD (2015), Biochem. Biophys. Res. Commun., 463, 235-240 .
[Shimizu 2016] Shimizu, T.; Bamba, Y.; Kawabe, Y.; Fukuda, T.; Fujimori, F.; Takahashi, K.; Uchida, C.; Uchida, T. Prolyl isomerase Pin1 regulates doxorubicin-inducible P-glycoprotein level by reducing Foxo3 stability (2016), Biochem. Biophys. Res. Commun., 471, 328-333 .
[Haokip 2017] Haokip, N.; Naorem, A. Functional characterisation of parvulin-type peptidyl prolyl cis-trans isomerase, PinA in Dictyostelium discoideum (2017), Biochem. Biophys. Res. Commun., 482, 208-214 .
[Shimizu 2017] Shimizu, T.; Uchida, C.; Shimizu, R.; Motohashi, H.; Uchida, T. Prolyl isomerase Pin1 promotes proplatelet formation of megakaryocytes via tau (2017), Biochem. Biophys. Res. Commun., 493, 946-951 .
[Ettelaie 2018] Ettelaie, C.; Collier, M.E.W.; Featherby, S.; Greenman, J.; Maraveyas, A. Peptidyl-prolyl isomerase 1 (Pin1) preserves the phosphorylation state of tissue factor and prolongs its release within microvesicles (2018), Biochim. Biophys. Acta, 1865, 12-24 .
[Kaur 2016] Kaur, G.; Singh, S.; Dutta, T.; Kaur, H.; Singh, B.; Pareek, A.; Singh, P. The peptidyl-prolyl cis-trans isomerase activity of the wheat cyclophilin, TaCypA-1, is essential for inducing thermotolerance in Escherichia coli (2016), Biochim. Open, 2, 9-15 .
[Jalouli 2014] Jalouli, M.; Dery, M.A.; Lafleur, V.N.; Lamalice, L.; Zhou, X.Z.; Lu, K.P.; Richard, D.E. The prolyl isomerase Pin1 regulates hypoxia-inducible transcription factor (HIF) activity (2014), Cell. Signal., 26, 1649-1656 .
[Subin 2016] Subin, C.; Pradeep, M.; Vijayan, K. FKBP-type peptidyl-prolyl cis-trans isomerase from thermophilic microalga, Scenedesmus sp. molecular characterisation and demonstration of acquired salinity and thermotolerance in E. coli by recombinant expression (2016), J. Appl. Phycol., 28, 3307-3315 .
[Wiemels 2017] Wiemels, R.; Cech, S.; Meyer, N.; Burke, C.; Weiss, A.; Parks, A.; Shaw, L.; Carroll, R. An intracellular peptidyl-prolyl cis/ trans isomerase is required for folding and activity of the Staphylococcus aureus secreted virulence factor nuclease (2017), J. Bacteriol., 199, e00453 .
[Chen 2015] Chen, J.; Chen, S.; Wang, J.; Zhang, M.; Gong, Z.; Wei, Y.; Li, L.; Zhang, Y.; Zhao, X.; Jiang, S.; Yu, L. Cyclophilin J is a novel peptidyl-prolyl isomerase and target for repressing the growth of hepatocellular carcinoma (2015), PLoS ONE, 10, e0127668 .
[Kaur 2015] Kaur, G.; Singh, S.; Singh, H.; Chawla, M.; Dutta, T.; Kaur, H.; Bender, K.; Snedden, W.A.; Kapoor, S.; Pareek, A.; Singh, P. Characterization of peptidyl-prolyl cis-trans isomerase- and calmodulin-binding activity of a cytosolic Arabidopsis thaliana cyclophilin AtCyp19-3 (2015), PLoS ONE, 10, e0136692 .
[Han 2016] Han, H.J.; Kwon, N.; Choi, M.A.; Jung, K.O.; Piao, J.Y.; Ngo, H.K.; Kim, S.J.; Kim, D.H.; Chung, J.K.; Cha, Y.N.; Youn, H.; Choi, B.Y.; Min, S.H.; Surh, Y.J. Peptidyl prolyl isomerase PIN1 directly binds to and stabilizes hypoxia-inducible factor-1alpha (2016), PLoS ONE, 11, e0147038 .
[Kim 2014] Kim, S.H.; Lee, J.M.; Kang, D.S.; Kim, D.G.; Ahn, S.H.; Kong, I.S. Expression, purification and characterization of soluble recombinant peptidyl-prolyl cis/trans isomerase from Vibrio anguillarum (2014), Protein Expr. Purif., 101, 54-60 .
[Jo 2015] Jo, G.A.; Lee, J.M.; No, G.; Kang, D.S.; Kim, S.H.; Ahn, S.H.; Kong, I.S. Isolation and characterization of a 17-kDa FKBP-type peptidyl-prolyl cis/trans isomerase from Vibrio anguillarum (2015), Protein Expr. Purif., 110, 130-137 .